Gluconeogenesis in Azobacteroides pseudotrichonymphae genomovar. CFP2

Class: Carbohydrate biosynthesis

Member: Phosphoenolpyruvate carboxykinase (ATP), gene pckA (CFPG_593), UniProt B6YRN4, EC 4.1.1.49
  oxaloacetate + ATP = phosphoenolpyruvate + ADP + CO2 [RHEA:18617]
  Cofactors: Mn(2+)
  Location: Cytoplasm
  Evidence for the pathway: by sequence model
Member: Triosephosphate isomerase, gene tpiA (CFPG_654), UniProt B6YRU5, EC 5.3.1.1
  D-glyceraldehyde 3-phosphate = dihydroxyacetone phosphate [RHEA:18585]
  Location: Cytoplasm
  Function: Involved in the gluconeogenesis. Catalyzes stereospecifically the conversion of dihydroxyacetone phosphate (DHAP) to D-glyceraldehyde-3-phosphate (G3P).
  Evidence for the pathway: by sequence model
